Organism: Homo sapiens

Steps, following the curated links (steps without a link are placed after those that make their inputs):

Reaction 1: MAPKs phosphorylate ETS1 and ETS2
Both ETS1 and ETS2 contain a consensus site (PLLTP) for MAPK3 and MAPK1 (ERK1 and ERK2, respectively) in the vicinity of the pointed domain, while the pointed domain contains a docking site needed for ERK1/2 binding to ETS1/2. ETS1 and ETS2 are able to collaborate with RAS in superactivating the promoters that contain RREs (RAS response elements) that include ETS-binding sites. The cooperation of ETS1 and ETS2 with RAS activation is dependent on the phosphorylation of PLLTP threonine residue (T38 in ETS1; T72 in ETS2) (Yang et al. 1996, Seidel et al. 2002). Phosphorylation of ETS1 and ETS2 by ERK1/2 induces a conformational change that increases their affinity for the TAZ domain of the transcriptional coactivator CREBBP (CBP) and the transcriptional activation of RREs (Foulds et al. 2004, Nelson et al. 2010), although ETS1/ETS2 may interact with CREBBP in the absence of phosphorylation (Jayaraman et al. 1999). Phosphorylation of serine residue S41 of ETS1 (corresponds to serine residue S75 of ETS2) may be necessary for full activation of ETS1/2 (Nelson et al. 2010).
ETS1/ETS2 + ATP → ADP + p-T38-ETS1/ p-T72-ETS2
Location: nucleoplasm
Catalysed by: p-T,Y MAPK dimers, protein serine/threonine kinase activity (EC 2.7.11.-)
Where:
  ETS1/ETS2 = any of ETS1, ETS2
  p-T38-ETS1/ p-T72-ETS2 = any of p-T38-ETS1, p-T72-ETS2
  p-T38-ETS1: with O-phospho-L-threonine at 38
  p-T72-ETS2: with O-phospho-L-threonine at 72
  p-T,Y MAPK dimers = any of phospho-ERK-1 dimer, p-Y185,Y187 MAPK1 dimer
  phospho-ERK-1 dimer = complex of 2 p-T202,Y204-MAPK3
  p-T202,Y204-MAPK3: with O-phospho-L-threonine at 202, O4'-phospho-L-tyrosine at 204
  p-Y185,Y187 MAPK1 dimer = complex of 2 p-T185,Y187-MAPK1
  p-T185,Y187-MAPK1: with O-phospho-L-threonine at 185, O4'-phospho-L-tyrosine at 187
References, PMID: 15572696, 20534573, 8552081, 11782450, 10358095
Follows, from another pathway: p-T,Y MAPKs dimerize
Leads to: step 5, step 3, step 2

Reaction 2: Phosphorylated ETS2 binds p16INK4A promoter
ETS2, activated by RAS/RAF/MAP kinase cascade, binds the promoter of p16INK4A in the CDKN2A locus (Ohtani et al. 2001). CDKN2A locus also encodes p14ARF (p19ARF in mouse), but from a different promoter and in a different reading frame. While p16INK4A and p14ARF use different exon 1, (exon 1-alpha and exon 1-beta, respectively), they share exons 2 and 3. However, because the reading frames are different, there is no amino acid sequence similarity between the two proteins (Quelle et al. 1995).
CDKN2A gene + p-T72-ETS2 → p-T72-ETS2:CDKN2A gene
Location: nucleoplasm
Inhibited by: p-T72-ETS2:ID1 (active unit: ID1)
Where:
  p-T72-ETS2:CDKN2A gene = complex of CDKN2A gene, p-T72-ETS2
  p-T72-ETS2:ID1 = complex of ID1, p-T72-ETS2
References, PMID: 11234019, 8521522
Leads to: step 4

Reaction 3: Phosphorylated ETS1 binds p16INK4A promoter
ETS1 and ETS2, activated by RAS/RAF/MAP kinase cascade, bind the promoter of p16INK4A in the CDKN2A locus (Ohtani et al. 2001). CDKN2A locus also encodes p14ARF (p19ARF in mouse), but from a different promoter and in a different reading frame. While p16INK4A and p14ARF use different exon 1, (exon 1-alpha and exon 1-beta, respectively), they share exons 2 and 3. However, because the reading frames are different, there is no amino acid sequence similarity between the two proteins (Quelle et al. 1995).
CDKN2A gene + p-T38-ETS1 → p-T38-ETS1:CDKN2A gene
Location: nucleoplasm
Where:
  p-T38-ETS1:CDKN2A gene = complex of CDKN2A gene, p-T38-ETS1
References, PMID: 11234019, 8521522
Leads to: step 4

Reaction 4: p-T38-ETS1/p-T72-ETS2 stimulates transcription of p16INK4A mRNA
Phosphorylated ETS1 and ETS2 stimulate p16INK4A transcription, resulting in cell cycle arrest with arrested cells exhibiting high p16INK4A level and senescence-associated beta-galactosidase activity. It is possible that ETS2 is the main transmitter of RAS signaling to p16INK4A at the initiation of the senescence program, and that ETS1 maintains high p16INK4A level once the senescence is already established (Ohtani et al. 2001).
CDKN2A gene [nucleoplasm] → p16INK4A mRNA (CDKN2A) [cytosol]
Positive regulators: p-T38-ETS1/ p-T72-ETS2:CDKN2A Gene [nucleoplasm] (active unit: p-T38-ETS1/ p-T72-ETS2)
Where:
  p-T38-ETS1/ p-T72-ETS2:CDKN2A Gene = any of p-T38-ETS1:CDKN2A gene, p-T72-ETS2:CDKN2A gene
References, PMID: 11234019
Leads to: step 14, step 8

Reaction 5: ID1 sequesters ETS2
Binding of ID1 to ETS2 inhibits ETS2-mediated activation of p16INK4A transcription (Ohtani et al. 2001).
ID1 + p-T72-ETS2 → p-T72-ETS2:ID1
Location: nucleoplasm
References, PMID: 11234019

Reaction 6: E2F1, E2F2, or E2F3 and SP1 bind p14ARF promoter
E2F1, E2F2 or E2F3 forms a complex with the transcription factor SP1 on p14-ARF promoter (Parisi et al. 2002).
SP1 + CDKN2A gene + E2F1,E2F2,E2F3:TFDP1,TFDP2 → DP1/2: E2F1/2/3: SP1: CDKN2A Gene
Location: nucleoplasm
Where:
  E2F1,E2F2,E2F3:TFDP1,TFDP2 = complex of E2F1/2/3, TFDP1,TFDP2
  E2F1/2/3 = any of E2F1, E2F2, E2F3
  TFDP1,TFDP2 = any of TFDP1, TFDP2
  DP1/2: E2F1/2/3: SP1: CDKN2A Gene = complex of SP1, CDKN2A gene, E2F1,E2F2,E2F3:TFDP1,TFDP2
References, PMID: 11883935
Follows, from another pathway: Cyclin D:CDK4/6 phosphorylates RB1 and prevents RB1 binding to E2F1/2/3:DP1/2 complexes
Leads to: step 7

Reaction 7: E2F1/E2F2/E2F3 and SP1 stimulate transcription of p14ARF mRNA
E2F1, E2F2 or E2F3 in complex with SP1 stimulates p14ARF transcription (Parisi et al. 2002). Therefore, increased activity of E2F1, E2F2 or E2F3, which may result from the loss of function of the tumor suppressor protein RB1, an inhibitor of E2F1/2/3, leads to an increased level of p14ARF (Komori et al. 2005).
CDKN2A gene [nucleoplasm] → p14ARF mRNA (CDKN2A) [cytosol]
Positive regulators: DP1/2: E2F1/2/3: SP1: CDKN2A Gene [nucleoplasm] (active unit: SP1, E2F1,E2F2,E2F3:TFDP1,TFDP2)
Inhibited by: RB1 [nucleoplasm]
References, PMID: 11883935, 16211008
Leads to: step 8

Reaction 8: miR-24 binds p16INK4A and p14ARF mRNAs
MicroRNA miR-24 is able to bind both p16INK4A mRNA (Lal et al. 2008) and p14ARF mRNA (To et al. 2012) through their shared 3'UTR. miR-24 inhibits translation of p16INK4A and p14ARF mRNAs, but does not induce mRNA degradation, resulting in expression of high levels of p16INK4A and p14ARF transcripts, while protein levels of p16INK4A and p14ARF are low (Lal et al. 2008, To et al. 2012).
p16INK4A/p14ARF mRNA + miR-24 Nonendonucleolytic RISC → p16INK4A/p14ARF mRNA: miR-24 Nonendonucleolytic RISC
Location: cytosol
Where:
  p16INK4A/p14ARF mRNA = any of p16INK4A mRNA (CDKN2A), p14ARF mRNA (CDKN2A)
  miR-24 Nonendonucleolytic RISC = complex of TNRC6 (GW182), Argonaute1/3/4: miR-24, MOV10
  TNRC6 (GW182) = any of TNRC6A, TNRC6B, TNRC6C
  Argonaute1/3/4: miR-24 = complex of Nonendonucleolytic Argonaute, miR-24
  Nonendonucleolytic Argonaute = any of AGO1, AGO3, AGO4
  miR-24 = any of MIR24-1, MIR24-2
  p16INK4A/p14ARF mRNA: miR-24 Nonendonucleolytic RISC = complex of p16INK4A/p14ARF mRNA, miR-24 Nonendonucleolytic RISC
References, PMID: 22336108, 18365017
Follows, from another pathway: MAPKAPK2/3-mediated removal of PRC1.4 complex stimulates p14ARF transcription; Demethylation of H3K27Me3 by KDM6B stimulates p16INK4A transcription, while binding of PRC1.4 complex to H3K27Me3 represses p16INK4A transcription
Leads to: step 14, step 9

Reaction 9: Translation of p14ARF mRNA is inhibited by miR-24
MicroRNA miR-24 inhibits translation of p14ARF mRNA without causing mRNA degradation. This results in high p14ARF transcript level accompanied by low p14ARF protein level (To et al. 2012).
p14ARF mRNA (CDKN2A) → p14ARF (CDKN2A)
Location: cytosol
Inhibited by: p16INK4A/p14ARF mRNA: miR-24 Nonendonucleolytic RISC (active unit: miR-24 Nonendonucleolytic RISC)
References, PMID: 22336108
Leads to: step 10
Leads on, in another pathway, to: p14ARF binds C1QBP

Reaction 10: p14ARF translocates to the nucleus
p14ARF is mainly localized inside the nucleus, specifically the nucleolus (Zhang and Xiong 1999, Lindstrom et al. 2000), similar to its mouse orthologue p19ARF (Tao and Levine 1999).
p14ARF (CDKN2A) [cytosol] → p14ARF (CDKN2A) [nucleoplasm]
References, PMID: 10772813, 10359817, 10360174
Leads to: step 11

Reaction 11: p14ARF forms a ternary complex with MDM2 and TP53
p14ARF forms a complex with TP53-bound MDM2 by interacting with the C-terminus of MDM2, while the N-terminus of MDM2 is involved in TP53 (p53) binding. p14ARF cannot associate with TP53 in the absence of MDM2 (Zhang et al. 1998).
p-S166,S188-MDM2 dimer, p-S166,S188-MDM2,MDM4:TP53 + p14ARF (CDKN2A) → p14ARF:p-S166,S188-MDM2 dimer,p-S166,S188-MDM2:MDM4:TP53
Location: nucleoplasm
Where:
  p-S166,S188-MDM2 dimer, p-S166,S188-MDM2,MDM4:TP53 = complex of p-S166,S188-MDM2 dimer, p-S166,S188-MDM2:MDM4, TP53 Tetramer
  p-S166,S188-MDM2 dimer, p-S166,S188-MDM2:MDM4 = any of p-S166,S188-MDM2 dimer, p-S166,S188-MDM2:MDM4
  p-S166,S188-MDM2 dimer = complex of 2 p-MDM2
  p-MDM2: with O-phospho-L-serine at 166, O-phospho-L-serine at 188
  p-S166,S188-MDM2:MDM4 = complex of MDM4, p-MDM2
  TP53 Tetramer = complex of 4 TP53
  p14ARF:p-S166,S188-MDM2 dimer,p-S166,S188-MDM2:MDM4:TP53 = complex of p-S166,S188-MDM2 dimer, p-S166,S188-MDM2,MDM4:TP53, p14ARF (CDKN2A)
References, PMID: 9529249
Follows, from another pathway: MDM2 binds TP53
Leads to: step 12

Reaction 12: p14ARF sequesters MDM2
Binding of p14ARF to MDM2 decreases the half-life of MDM2, likely through promoting MDM2 degradation. Thus, p14ARF inhibits MDM2-mediated ubiquitination and degradation of TP53 (Zhang et al. 1998).
p14ARF:p-S166,S188-MDM2 dimer,p-S166,S188-MDM2:MDM4:TP53 → TP53 Tetramer + p14ARF:p-S166,S188-MDM2 dimer,p-S166,S188-MDM2:MDM4
Location: nucleoplasm
Where:
  p14ARF:p-S166,S188-MDM2 dimer,p-S166,S188-MDM2:MDM4 = complex of p-S166,S188-MDM2 dimer, p-S166,S188-MDM2:MDM4, p14ARF (CDKN2A)
References, PMID: 9529249

Reaction 13: MDM2 ubiquitinates TP53
MDM2 is an ubiquitin ligase whose expression is positively regulated by TP53 (p53) (Wu et al. 1993). MDM2 binds TP53 tetramer (Maki 1999) and promotes its ubiquitination and subsequent degradation (Fuchs et al. 1998). Formation of MDM2 homodimers (Cheng et al. 2011) or heterodimers with MDM4 (MDMX) is needed for efficient ubiquitination of TP53 (Linares et al. 2003). While MDM2-TP53 binding occurs at the amino-terminus of TP53, MDM2 ubiquitinates TP53 lysine residues at the carboxy-terminus. Acetylation of those lysines can inhibit MDM2-dependent ubiquitination (Li et al. 2002).
12 Ubiquitin + p-S166,S188-MDM2 dimer, p-S166,S188-MDM2,MDM4:TP53 → PolyUb-TP53 Tetramer + p-S166,S188-MDM2 dimer, p-S166,S188-MDM2:MDM4
Location: nucleoplasm
Catalysed by: p-S166,S188-MDM2 dimer, p-S166,S188-MDM2,MDM4:TP53, ubiquitin protein ligase activity (EC 2.3.2.-)
Inhibited by: p14ARF:p-S166,S188-MDM2 dimer,p-S166,S188-MDM2:MDM4 (active unit: p14ARF (CDKN2A))
Where:
  Ubiquitin = any of RPS27A(1-76), UBA52(1-76), UBB(1-76), UBB(77-152), UBB(153-228), UBC(1-76), UBC(77-152), UBC(153-228), UBC(229-304), UBC(305-380), UBC(381-456), UBC(457-532), UBC(533-608), UBC(609-684)
  PolyUb-TP53 Tetramer = complex of 4 PolyUb-TP53
  PolyUb-TP53: with ubiquitinylated lysine
References, PMID: 12421820, 10347217, 9824166, 8319905, 21986495, 10722742, 14507994
Follows, from another pathway: MDM2 binds TP53
Leads on, in another pathway, to: GTSE1 binds TP53; Ubiquitinated TP53 translocates to the cytosol; USP7 deubiquitinates TP53 and counteracts MDM2

Reaction 14: Translation of p16INK4A mRNA is inhibited by miR-24
MicroRNA miR-24 inhibits translation of p16INK4A mRNA without causing mRNA degradation. This results in high p16INK4A transcript level accompanied by low p16INK4A protein level (Lal et al. 2008). p16INK4A acts as the inhibitor of cyclin-dependent kinases CDK4 and CDK6 which phosphorylate and inhibit RB1 protein thereby promoting G1 to S transition and cell cycle progression (Serrano et al. 1993).
p16INK4A mRNA (CDKN2A) → MTS1 (CDKN2A)
Location: cytosol
Inhibited by: p16INK4A/p14ARF mRNA: miR-24 Nonendonucleolytic RISC (active unit: miR-24 Nonendonucleolytic RISC)
References, PMID: 8259215, 18365017
Follows, from another pathway: Demethylation of H3K27Me3 by KDM6B stimulates p16INK4A transcription, while binding of PRC1.4 complex to H3K27Me3 represses p16INK4A transcription; VENTX stimulates p16-INK4A transcription
Leads to: step 15

Reaction 15: Association of INK4 family proteins with CDK4/6
Prior to mitogen activation, the inhibitory proteins of the INK4 family (p15, p16, p18, and p19) associate with the catalytic domains of free CDK4 and CDK6, preventing their association with D type cyclins (CCND1, CCND2 and CCND3), and thus their activation and their inhibitory phosphorylation of the RB family (Serrano et al. 1993, Hannon and Beach 1994, Guan et al. 1994, Guan et al. 1996, Parry et al. 1995). Inactivation and defects of RB1 strongly upregulate p16INK4A (Parry et al. 1995).
CDK4,CDK6 + INK4 → CDK4,CDK6:INK4
Location: cytosol
Where:
  CDK4,CDK6 = any of Cdk4, Cdk6
  INK4 = any of CDKN2B, MTS1 (CDKN2A), CDKN2C, CDKN2D
  CDK4,CDK6:INK4 = complex of CDK4,CDK6, INK4
References, PMID: 8259215, 8001816, 8741839, 8078588, 7859739
Follows, from another pathway: Activated CEBPB stimulates transcription of CDKN2B; SMAD2/3:SMAD4:SP1 complex stimulates transcription of CDKN2B

Reaction 16: Activated ERKs phosphorylate ERF
Activated ERKs (ERK1 i.e. MAPK3 and ERK2 i.e. MAPK1) phosphorylate ERF on threonine residue T526 and possibly other sites. The threonine T526 seems to be the dominant phosphorylation site and its functional relevance has been established (Sgouras et al. 1995, Le Gallic et al. 2004).
ATP + ERF → ADP + p-T526-ERF
Location: nucleoplasm
Catalysed by: p-T,Y MAPK dimers, protein serine/threonine kinase activity (EC 2.7.11.-)
Where:
  p-T526-ERF: with O-phospho-L-threonine at 526
References, PMID: 7588608, 14729966
Follows, from another pathway: p-T,Y MAPKs dimerize
Leads to: step 17

Reaction 17: Phosphorylated ERF translocates to the cytosol
Phosphorylation of ERF at threonine T526 by activated ERKs triggers ERF export from the nucleus to the cytosol (Le Gallic et al. 2004), which is expected to relieve ERF-mediated inhibition of ETS2 transcription.
p-T526-ERF [nucleoplasm] → p-T526-ERF [cytosol]
References, PMID: 14729966

Reaction 18: ERF binds ETS2 promoter
ERF binds to an ETS-binding site in the ETS2 promoter (Sgouras et al. 1995). Phosphorylation of ERF by activated MAPK1 (ERK2) or MAPK3 (ERK1) interferes with ERF-mediated upregulation of ETS2 (Le Gallic et al. 2004).
ETS2 Gene + ERF → ERF:ETS2 Gene
Location: nucleoplasm
Inhibited by: p-T,Y MAPK dimers
Where:
  ERF:ETS2 Gene = complex of ETS2 Gene, ERF
References, PMID: 7588608, 14729966
Leads to: step 19

Reaction 19: ERF inhibits ETS2 expression
Binding of ERF to ETS2 promoter strongly represses ETS2 transcription (Sgouras et al. 1995).
ETS2 Gene → ETS2
Location: nucleoplasm
Inhibited by: ERF:ETS2 Gene (active unit: ERF)
References, PMID: 7588608

Participating genes (35): AGO1, AGO3, AGO4, CDK4, CDK6, CDKN2A, CDKN2B, CDKN2C, CDKN2D, E2F1, E2F2, E2F3, ERF, ETS1, ETS2, ID1, MAPK1, MAPK3, MDM2, MDM4, MIR24-1, MIR24-2, MOV10, RB1, RPS27A, SP1, TFDP1, TFDP2, TNRC6A, TNRC6B, TNRC6C, TP53, UBA52, UBB, UBC

Pathway: Oncogene Induced Senescence
Reactome R-HSA-2559585

Parent pathway: Cellular Senescence

Oncogene-induced senescence (OIS) is triggered by high level of RAS/RAF/MAPK signaling that can be caused, for example, by oncogenic mutations in RAS or RAF proteins, or by oncogenic mutations in growth factor receptors, such as EGFR, that act upstream of RAS/RAF/MAPK cascade. Oncogene-induced senescence can also be triggered by high transcriptional activity of E2F1, E2F2 or E2F3 which can be caused, for example, by the loss-of-function of RB1 tumor suppressor.
Oncogenic signals trigger transcription of CDKN2A locus tumor suppressor genes: p16INK4A and p14ARF. p16INK4A and p14ARF share exons 2 and 3, but are expressed from different promoters and use different reading frames (Quelle et al. 1995). Therefore, while their mRNAs are homologous and are both translationally inhibited by miR-24 microRNA (Lal et al. 2008, To et al. 2012), they share no similarity at the amino acid sequence level and perform distinct functions in the cell. p16INK4A acts as the inhibitor of cyclin-dependent kinases CDK4 and CDK6 which phosphorylate and inhibit RB1 protein thereby promoting G1 to S transition and cell cycle progression (Serrano et al. 1993). Increased p16INK4A level leads to hypophosphorylation of RB1, allowing RB1 to inhibit transcription of E2F1, E2F2 and E2F3-target genes that are needed for cell cycle progression, which results in cell cycle arrest in G1 phase. p14-ARF binds and destabilizes MDM2 ubiquitin ligase (Zhang et al. 1998), responsible for ubiquitination and degradation of TP53 (p53) tumor suppressor protein (Wu et al. 1993, Fuchs et al. 1998, Fang et al. 2000). Therefore, increased p14-ARF level leads to increased level of TP53 and increased expression of TP53 target genes, such as p21, which triggers p53-mediated cell cycle arrest and, depending on other factors, may also lead to p53-mediated apoptosis. CDKN2B locus, which encodes an inhibitor of CDK4 and CDK6, p15INK4B, is located in the vicinity of CDKN2A locus, at the chromosome band 9p21. p15INK4B, together with p16INK4A, contributes to senescence of human T-lymphocytes (Erickson et al. 1998) and mouse fibroblasts (Malumbres et al. 2000). SMAD3, activated by TGF-beta-1 signaling, controls senescence in the mouse multistage carcinogenesis model through regulation of MYC and p15INK4B gene expression (Vijayachandra et al. 2003). TGF-beta-induced p15INK4B expression is also important for the senescence of hepatocellular carcinoma cell lines (Senturk et al. 2010).
MAP kinases MAPK1 (ERK2) and MAPK3 (ERK1), which are activated by RAS signaling, phosphorylate ETS1 and ETS2 transcription factors in the nucleus (Yang et al. 1996, Seidel et al. 2002, Foulds et al. 2004, Nelson et al. 2010). Phosphorylated ETS1 and ETS2 are able to bind RAS response elements (RREs) in the CDKN2A locus and stimulate p16INK4A transcription (Ohtani et al. 2004). At the same time, activated ERKs (MAPK1 i.e. ERK2 and MAPK3 i.e. ERK1) phosphorylate ERF, the repressor of ETS2 transcription, which leads to translocation of ERF to the cytosol and increased transcription of ETS2 (Sgouras et al. 1995, Le Gallic et al. 2004). ETS2 can be sequestered and inhibited by binding to ID1, resulting in inhibition of p16INK4A transcription (Ohtani et al. 2004).
Transcription of p14ARF is stimulated by binding of E2F transcription factors (E2F1, E2F2 or E2F3) in complex with SP1 to p14ARF promoter (Parisi et al. 2002).
Oncogenic RAS signaling affects mitochondrial metabolism through an unknown mechanism, leading to increased generation of reactive oxygen species (ROS), which triggers oxidative stress induced senescence pathway. In addition, increased rate of cell division that is one of the consequences of oncogenic signaling, leads to telomere shortening which acts as another senescence trigger.
While OIS has been studied to considerable detail in cultured cells, establishment of in vivo role of OIS has been difficult due to lack of specific biomarkers and its interconnectedness with other senescence pathways (Baek and Ryeom 2017, reviewed in Sharpless and Sherr 2015).
References, PMID: 8259215, 9529249, 8319905, 11883935, 8521522, 7588608, 9704925, 18365017, 8552081, 11782450, 11234019, 26105537, 15572696, 10733595, 9824166, 12839923, 22336108, 27812880, 20534573, 10722742, 20583212, 14729966